MNXR187246: reaction in the MetaNetX namespace

Reaction: N-beta-D-glucosyl-(indol-3-yl)acetyl-L-aspartate (MNXM11872) = Glucosylated-Glucose-Acceptors (MNXM731054) + (indol-3-yl)acetyl-L-aspartate (MNXM8730)
Not balanced or not checked.

The same reaction in each source database:
- ModelSEED rxn47062: Glucosylated-Glucose-Acceptors + IAA-Asp = IAA-Asp-N-Glc
